Incyclinide (USAN)
KEGG drug D04519
Also called: Metastat (TN)

[Properties]
* Formula: C19H17NO7
* Exact mass: 371.1005
* Mol weight: 371.3408

[Efficacy]
* Anti-acne, Antibacterial

[Comment]
* Chemically modified tetracycline

[Cross-references]
* CAS: 15866-90-7
* PubChem: 47206366
* ChEMBL: CHEMBL1991350 CHEMBL2104970
* LigandBox: D04519
